(20S)-19,20-Dihydrovomilenine
KEGG compound C22962

[Reactions]
(20S)-19,20-Dihydrovomilenine + NADP+ <=> Vomilenine + NADPH + H+ (R13383, EC 1.3.1.73)
